MNXR205711: reaction in the MetaNetX namespace

Reaction: XTP [side 1] = XTP [side 2]
Mass and charge balanced. Transport between compartments.
Compounds:
- XTP (MNXM1102152; chebi:61314), C10H11N4O15P3, charge -4, SMILES O=C1NC(=O)C2=C(N1)N([C@@H]1O[C@H](COP(=O)([O-])OP(=O)([O-])OP(=O)([O-])[O-])[C@@H](O)[C@H]1O)C=N2

The same reaction in each source database:
- VMH HMR_9173: XTP [cytosol] => XTP [extracellular]
